A drug group

The drug group described above: Dimefline
KEGG drug group DG01121

Members:
  D07847  Dimefline (INN)
  D01288  Dimefline hydrochloride (JAN/USAN)

Comment:
  ATC code: R07AB08
